GnIH in Biological Rhythms and Social Behaviors
The Role of GnIH in Biological Rhythms and Social Behaviors. Chuin Hau Teo, et al. Front Endocrinol (Lausanne). 2021;12:728862. PMC8461181, F1

Signaling pathway of gonadotropin-inhibitory hormone (GnIH)/RFamide-related protein (RFRP)-3 upon binding to the GPR147 GnIH receptor. Protein kinase A (PKA), extracellular signal-regulated kinase (ERK). Gonadotropin-releasing hormone (GnRH) binds to the GnRH receptor, activating Gas protein, which induces cAMP production. Upon binding to the GnIH receptor, Gai protein acts to inhibit GnRH-induced cAMP production, leading to a decrease in ERK activation. As phosphorylated ERK is involved in the transcription of the gonadotropin subunits LHβ, FSHβ, and common α, this ultimately results in downregulation of the gonadotropins that are formed, luteinizing hormone (LH) and follicle-stimulating hormone (FSH).
